Reaction catalysed:
- a long-chain fatty aldehyde + NAD(+) + H2O = a long-chain fatty acid + NADH + 2 H(+)
Rhea reactions: a long-chain fatty aldehyde + NAD(+) + H2O = a long-chain fatty acid + NADH + 2 H(+) (RHEA:10652)
Pathways recorded on its proteins:
- Alcohol metabolism; ethanol degradation; acetate from ethanol (6)

Swiss-Prot proteins (7 in 5 organisms):
- Acinetobacter sp: ald1 (Q9FDS1)
- Bos taurus (Bovine): ALDH3B1 (Q1JPA0)
- Homo sapiens (Human): ALDH3B1 (P43353), ALDH3B2 (P48448)
- Mus musculus (Mouse): Aldh3b1 (Q80VQ0), Aldh3b2 (E9Q3E1)
- Rattus norvegicus (Rat): Aldh3b1 (Q5XI42)

This is EC 1.2.1.48, long-chain-aldehyde dehydrogenase.
Class: Oxidoreductases (EC 1.-.-.-) > Acting on the aldehyde or oxo group of donors (EC 1.2.-.-) > With NAD(+) or NADP(+) as acceptor (EC 1.2.1.-)
Comments:
- The best substrate is dodecylaldehyde.
